Organism: Shewanellaceae
Source: RegPrecise 3
Regulator type: Transcription factor
Regulation mode: activator (repressor)
Genomes: Shewanella sp MR-4 (2 genes); Shewanella sp MR-7 (2 genes); Shewanella sp ANA-3 (2 genes); Shewanella piezotolerans WP3 (8 genes); Shewanella frigidimarina NCIMB 400 (4 genes); Shewanella putrefaciens CN-32 (2 genes); Shewanella loihica PV-4 (2 genes); Shewanella amazonensis SB2B (2 genes); Shewanella sp W3-18-1 (2 genes); Shewanella woodyi ATCC 51908 (5 genes); Shewanella pealeana ATCC 700345 (3 genes); Shewanella sediminis HAW-EB3 (4 genes); Shewanella halifaxensis HAW-EB4 (4 genes)
Most common sites: AGGTGTCGTTTAGGCACCT, CTGTGTCAATATAACAATC, CATTGTGTTATCGACATTC, GATTGTTTTAAAGACACAA, TAGTGTCATAAAAACAATA, AATTGTCATTATGACACTT

Regulated gene orthologs, most conserved first:
- norR (anaerobic nitric oxide reductase transcription regulator, Fis family): 13 of 13 genomes (Shewmr4_3090, Shewmr7_0882, Shewana3_0845, swp_0832, Sfri_3254, Sputcn32_3073, Shew_0656, Sama_0727, Sputw3181_0872, Swoo_0760, Spea_3444, Ssed_3823, Shal_3555)
- norB (Nitric-oxide reductase (EC 1.7.99.7), quinol-dependent): 12 of 13 genomes (Shewmr4_3089, Shewmr7_0883, Shewana3_0846, swp_0833, Sfri_3253, Sputcn32_3072, Shew_0657, Sama_0728, Sputw3181_0873, Swoo_0761, Ssed_3822, Shal_3554)
- norV (Anaerobic nitric oxide reductase flavorubredoxin): 5 of 13 genomes (swp_1079, Sfri_1583, Spea_3652, Ssed_4053, Shal_3740)
- norW (Nitric oxide reductase FlRd-NAD(+) reductase (EC 1.18.1.-)): 5 of 13 genomes (swp_1080, Sfri_1582, Spea_3651, Ssed_4052, Shal_3739)
- norR2 (anaerobic nitric oxide reductase transcription regulator, Fis family): 2 of 13 genomes (swp_4282, Swoo_0688)
- nnrS2 (NnrS protein involved in response to NO): 2 of 13 genomes (swp_4284, Swoo_0686)
- hmp2 (Flavohemoprotein (Hemoglobin-like protein) (Flavohemoglobin) (Nitric oxide dioxygenase) (EC 1.14.12.17)): 2 of 13 genomes (swp_4285, Swoo_0685)
- swp_4283 (hypothetical protein): 1 of 13 genomes (swp_4283)

Regulog: NorR - Shewanellaceae
Biological process: Nitrosative stress response
Effector: Nitric oxide
Regulator family: Fis
